Relations of Homo sapiens SGK2 in PhosphoSitePlus, through Pathway Commons

SGK2 controls phosphorylation of LCP1 [PMID 10446213, 16625055, 16636079, 17294403, 18452278, 19367720 and 33 more]; MDM2 [PMID 11504915, 11715018, 11850850, 11960368, 11983168, 15001356 and 50 more]; PTOV1 [PMID 20363803, 20686112, 20736484, 20815410, 21712546, 21857030 and 15 more].
SGK2 has its phosphorylation controlled by PDPK1 [PMID 10548550, 22322096].